MNXR177699: peptidoglycan L,D-transpeptidase

Reaction: D-alanine (MNXM1105731) + peptidoglycan DAP-DAP crosslink (MNXM727609) = 2 a peptidoglycan internal segment with (L-alanyl-gamma-D-glutamyl-meso-2,6-diaminopimeloyl-D-alanine) tetrapeptide (MNXM147999)
Mass and charge balanced.
Compounds:
- D-alanine (MNXM1105731; chebi:57416), C3H7NO2, charge 0, SMILES C[C@@H]([NH3+])C(=O)[O-]
- peptidoglycan DAP-DAP crosslink (MNXM727609; seedM:cpd26013), C71H107N13O40*4, charge -4, SMILES [*]O[C@@H]1O[C@H](CO)[C@@H](O[C@@H]2O[C@H](CO)[C@@H](O[*])[C@H](O)[C@H]2NC(C)=O)[C@H](O[C@H](C)C(=O)N[C@@H](C)C(=O)N[C@H](CCC(=O)N[C@@H](CCC[C@@H](NC(=O)[C@H](CCC[C@@H]([NH3+])C(=O)[O-])NC(=O)CC[C@@H](NC(=O)[C@H](C)NC(=O)[C@@H](C)O[C@@H]2[C@@H](NC(C)=O)[C@H](O[*])O[C@H](CO)[C@H]2O[C@@H]2O[C@H](CO)[C@@H](O[*])[C@H](O)[C@H]2NC(C)=O)C(=O)[O-])C(=O)[O-])C(=O)N[C@H](C)C(=O)[O-])C(=O)[O-])[C@H]1NC(C)=O
- a peptidoglycan internal segment with (L-alanyl-gamma-D-glutamyl-meso-2,6-diaminopimeloyl-D-alanine) tetrapeptide (MNXM147999; metacycM:CPD-17931), C37H57N7O21*2, charge -2, SMILES [*]O[C@@H]1O[C@H](CO)[C@@H](O[C@@H]2O[C@H](CO)[C@@H](O[*])[C@H](O)[C@H]2NC(C)=O)[C@H](O[C@H](C)C(=O)N[C@@H](C)C(=O)N[C@H](CCC(=O)N[C@@H](CCC[C@@H]([NH3+])C(=O)[O-])C(=O)N[C@H](C)C(=O)[O-])C(=O)[O-])[C@H]1NC(C)=O

The same reaction in each source database:
- ModelSEED rxn26333 (peptidoglycan L,D-transpeptidase; RXN0-5402.c): peptidoglycan tetrapeptide, glycan chain 1 + peptidoglycan tetrapeptide, glycan chain 2 = D-Alanine + peptidoglycan DAP-DAP crosslink
